Compound: Histone N6-methyl-L-lysine
KEGG compound C03702

## Properties
  Formula: C8H15N3O2R2

## Reactions
  S-Adenosyl-L-methionine + Histone-L-lysine <=> S-Adenosyl-L-homocysteine + Histone N6-methyl-L-lysine (R03938)

## Comment
  Generic compound in reaction hierarchy

## Cross-references
  PubChem: 6472
